Lysine acetylated proteins (part 2 of 2)

Organism: Plasmodium falciparum 3D7
Source: Malaria Parasite Metabolic Pathways (MPMP)

Proteins in the map (part 2 of 2):
- PF3D7_1038000: antigen UB05
- PF3D7_1100100: erythrocyte membrane protein 1, PfEMP1
- PF3D7_1100200: erythrocyte membrane protein 1, PfEMP1
- PF3D7_1100800: Pfmc-2TM Maurer's cleft two transmembrane protein
- PF3D7_1102400: phosphopantothenate-cysteine ligase, putative
- PF3D7_1103100: 60S acidic ribosomal protein P1, putative
- PF3D7_1103700: casein kinase II beta chain
- PF3D7_1103800: CCR4-NOT transcription complex subunit not1-g, putative
- PF3D7_1104200: chromatin remodeling protein
- PF3D7_1105600: translocon component PTEX88
- PF3D7_1107300: polyadenylate-binding protein-interacting protein 1, putative
- PF3D7_1107700: pescadillo homolog
- PF3D7_1108000: IWS1-like protein, putative
- PF3D7_1108600: endoplasmic reticulum-resident calcium binding protein
- PF3D7_1109900: 60S ribosomal protein L36
- PF3D7_1110400: RNA-binding protein, putative
- PF3D7_1111500
- PF3D7_1113400: ubiquitin domain-containing protein DSK2, putative
- PF3D7_1114700: cyclin-dependent-like kinase clk3
- PF3D7_1117100: ubiquitin carboxyl-terminal hydrolase uch54
- PF3D7_1117700: GTP-binding nuclear protein RAN/TC4
- PF3D7_1118300: insulinase, putative
- PF3D7_1119400: ubiquitin-protein ligase, putative
- PF3D7_1120100: phosphoglycerate mutase, putative
- PF3D7_1121600: parasitophorous vacuole membrane antigen QF 116 exported protein 1 circumsporozoite-related antigen
- PF3D7_1122800: calcium-dependent protein kinase 6
- PF3D7_1124700: GrpE protein homolog, mitochondrial, putative
- PF3D7_1124800: ribosome biogenesis regulatory protein, putative
- PF3D7_1125300: DNA-directed RNA polymerase
- PF3D7_1125800: kelch domain-containing protein, putative
- PF3D7_1126300: DnaJ protein, putative
- PF3D7_1127000: protein phosphatase, putative
- PF3D7_1128200: multiprotein bridging factor type 1, putative
- PF3D7_1129200: 26S proteasome regulatory subunit RPN7, putative
- PF3D7_1129400: RNA (cytosine-C(5))-methyltransferase, putative
- PF3D7_1129500: A/G-specific adenine glycosylase, putative
- PF3D7_1129600: phosphatidylinositol-4-phosphate 5-kinase, putative
- PF3D7_1130700: structural maintenance of chromosomes protein 1, putative
- PF3D7_1132300: nucleic acid binding protein, putative
- PF3D7_1133400: apical membrane antigen 1
- PF3D7_1133800: RNA (uracil-5-)methyltransferase, putative
- PF3D7_1134000: PfHsp70-3
- PF3D7_1134600: zinc finger protein, putative
- PF3D7_1134700: DNA-directed RNA polymerase I subunit RPA2, putative
- PF3D7_1134800: coatomer subunit delta
- PF3D7_1136300: tudor staphylococcal nuclease
- PF3D7_1136500: casein kinase 1
- PF3D7_1136800: DnaJ protein, putative
- PF3D7_1138400: guanylyl cyclase alfa Gca
- PF3D7_1138500: protein phosphatase 2C protein phosphatase PPM2
- PF3D7_1142400: coproporphyrinogen-III oxidase HemF
- PF3D7_1142500: 60S ribosomal protein L28
- PF3D7_1142700: methyltransferase, putative
- PF3D7_1144000: 40S ribosomal protein S21
- PF3D7_1144600: transcription initiation factor IIF subunit beta, putative
- PF3D7_1145200: serine/threonine protein kinase, putative
- PF3D7_1146000: ribosome assembly protein 4, putative
- PF3D7_1147000: sporozoite and liver stage asparagine-rich protein sporozoite asparagine-rich protein
- PF3D7_1147200: tubulin--tyrosine ligase, putative
- PF3D7_1150400: erythrocyte membrane protein 1, PfEMP1
- PF3D7_1200300: PIR protein rifin
- PF3D7_1200600: erythrocyte membrane protein 1, PfEMP1
- PF3D7_1201500: XPA binding protein 1, putative
- PF3D7_1202100: srap domain-containing protein, putative SRAP
- PF3D7_1202300: dynein heavy chain, putative
- PF3D7_1202900: high mobility group protein B1
- PF3D7_1203000: origin recognition complex subunit 1
- PF3D7_1205800: high mobility group protein B3, putative
- PF3D7_1208400: amino acid transporter, putative
- PF3D7_1208900: protein phosphatase ppm11, putative
- PF3D7_1209900: ABC transporter B family member 7, putative, ABCB7
- PF3D7_1211900: non-SERCA-type Ca2+ -transporting P-ATPase, ATP4
- PF3D7_1212700: eukaryotic translation initiation factor 3 subunit A, putative
- PF3D7_1212900: bromodomain protein 2, putative
- PF3D7_1213500: integral membrane protein GPR180, putative
- PF3D7_1213700: DNA-directed RNA polymerases I, II, and III subunit RPABC3, putative
- PF3D7_1216900: DNA-binding chaperone, putative
- PF3D7_1219000: formin 2
- PF3D7_1219100: clathrin heavy chain, putative
- PF3D7_1219300: erythrocyte membrane protein 1, PfEMP1
- PF3D7_1220300: cell cycle associated protein, putative
- PF3D7_1222300: endoplasmin, putative
- PF3D7_1222400: AP2 domain transcription factor
- PF3D7_1222600: AP2 domain transcription factor AP-G
- PF3D7_1223100: cAMP-dependent protein kinase regulatory subunit
- PF3D7_1223200: nucleus export protein BRR6, putative
- PF3D7_1223300: DNA gyrase subunit A
- PF3D7_1223400: phospholipid-transporting ATPase, putative
- PF3D7_1224000: GTP cyclohydrolase I
- PF3D7_1224300: polyadenylate-binding protein 1, putative
- PF3D7_1228600: merozoite surface protein 9
- PF3D7_1228800: WD repeat-containing protein, putative
- PF3D7_1229500: T-complex protein 1 subunit gamma
- PF3D7_1232100: 60 kDa chaperonin
- PF3D7_1233300: pentatricopeptide repeat domain-containing protein, putative
- PF3D7_1233600: asparagine and aspartate rich protein 1
- PF3D7_1234100: bromodomain protein 5
- PF3D7_1235200: V-type K+-independent H+-translocating inorganic pyrophosphatase, VP2
- PF3D7_1235300: CCR4-NOT transcription complex subunit 4, putative
- PF3D7_1235600: serine hydroxymethyltransferase
- PF3D7_1235700: ATP synthase subunit beta, mitochondrial
- PF3D7_1238100: calcyclin binding protein, putative
- PF3D7_1238800: acyl-CoA synthetase
- PF3D7_1239200: transcription factor with AP2 domain(s)
- PF3D7_1239900: vacuolar protein sorting-associated protein 16, putative
- PF3D7_1240000: 3-hydroxyisobutyryl-CoA hydrolase, putative
- PF3D7_1240400: erythrocyte membrane protein 1, PfEMP1
- PF3D7_1240900: erythrocyte membrane protein 1, PfEMP1
- PF3D7_1241400: RNA-binding protein, putative
- PF3D7_1241700: replication factor C subunit 4, putative
- PF3D7_1241900: tetratricopeptide repeat protein, putative
- PF3D7_1243900: double C2-like domain-containing protein
- PF3D7_1244100: N-alpha-acetyltransferase 15, NatA auxiliary subunit, putative
- PF3D7_1244800: translation machinery-associated protein 46, putative
- PF3D7_1245100: kinesin-13, putative
- PF3D7_1245600: kinesin-15, putative
- PF3D7_1246200: actin I
- PF3D7_1247500: serine/threonine protein kinase, putative
- PF3D7_1247900: U3 small nucleolar RNA-associated protein 11, putative
- PF3D7_1248900: 26S protease regulatory subunit 8, putative
- PF3D7_1249300: protein phosphatase PPM4, putative
- PF3D7_1250600: translation initiation factor eIF-2B subunit beta, putative
- PF3D7_1250800: DNA repair protein rhp16, putative
- PF3D7_1251500: ATP-dependent RNA helicase drs1, putative
- PF3D7_1252800
- PF3D7_1254000: rifin
- PF3D7_1255200: erythrocyte membrane protein 1, PfEMP1
- PF3D7_1300300: erythrocyte membrane protein 1, PfEMP1
- PF3D7_1301700: cx3cl1-binding protein 2, gametocyte exported protein 7, GEXP7
- PF3D7_1301800: surface-associated interspersed protein 13.1 (SURFIN 13.1), pseudogene
- PF3D7_1302700: ATP-dependent RNA helicase dhr1, putative
- PF3D7_1302800: 40S ribosomal protein S7, putative
- PF3D7_1304000: condensin complex subunit 2, putative, caph
- PF3D7_1304100: DNA ligase I
- PF3D7_1304900: DNA-directed RNA polymerase II subunit RPB11, putative
- PF3D7_1305500: mitogen-activated protein kinase phosphatase 1, putative
- PF3D7_1306400: 26S protease regulatory subunit 10B, putative; 26S proteasome AAA-ATPase subunit RPT4, putative
- PF3D7_1306500: MORN repeat protein, putative
- PF3D7_1306600: V-type proton ATPase subunit H, putative
- PF3D7_1306800: RED-like protein, putative
- PF3D7_1307800: centrosomal protein cep170, putative
- PF3D7_1308200: carbamoyl phosphate synthetase
- PF3D7_1308900: mRNA-decapping enzyme 2, putative
- PF3D7_1309100: 60S ribosomal protein L24, putative
- PF3D7_1309400: HORMA domain protein, putative
- PF3D7_1311300: ATP synthase subunit gamma, mitochondrial
- PF3D7_1311500: 26S protease regulatory subunit 7, putative; 26S proteasome AAA-ATPase subunit RPT1, putative
- PF3D7_1312700: conserved plasmodium protein, unknown function
- PF3D7_1314200: telomerase reverse transcriptase
- PF3D7_1316600: CTP:phosphocholine cytidylyltransferase
- PF3D7_1317100: DNA replication licensing factor MCM4
- PF3D7_1318400: structural maintenance of chromosomes protein 2
- PF3D7_1320000: rhoptry protein 2, putative golgi protein 1
- PF3D7_1320600: ras-related protein Rab-11A
- PF3D7_1320800: dihydrolipoyllysine-residue succinyltransferase component of 2-oxoglutarate dehydrogenase complex
- PF3D7_1322000: nucleoside-diphosphatase, putative
- PF3D7_1323100: 60S ribosomal protein L6, putative
- PF3D7_1323200: V-type proton ATPase subunit G, putative
- PF3D7_1323300: acetyltransferase, GNAT family, putative
- PF3D7_1323400: 60S ribosomal protein L23
- PF3D7_1324800: dihydrofolate synthase/folylpolyglutamate synthase
- PF3D7_1324900: L-lactate dehydrogenase
- PF3D7_1325100: phosphoribosylpyrophosphate synthetase
- PF3D7_1329100: myosin F
- PF3D7_1330800: RNA-binding protein, putative
- PF3D7_1331400: CPW-WPC family protein
- PF3D7_1332600: DNA-(apurinic or apyrimidinic site) lyase 1
- PF3D7_1332900: isoleucine--tRNA ligase, putative
- PF3D7_1333600: U3 small nucleolar RNA-associated protein 4, putative
- PF3D7_1333700: histone H3-like centromeric protein CSE4
- PF3D7_1334200: chaperone binding protein, putative
- PF3D7_1334300: MSP7-like protein
- PF3D7_1335000: MSP7-like protein
- PF3D7_1335100: merozoite surface protein 7
- PF3D7_1335400: reticulocyte binding protein 2 homologue a
- PF3D7_1336800: nuclear movement protein, putative
- PF3D7_1337800: calcium-dependent protein kinase 5, CDPK5
- PF3D7_1338200: 60s ribosomal protein l6, putative
- PF3D7_1338300: elongation factor 1-gamma, putative
- PF3D7_1340600: RNA lariat debranching enzyme, putative
- PF3D7_1341200: 60S ribosomal protein L18, putative
- PF3D7_1341300: 60S ribosomal protein L18-2, putative
- PF3D7_1342000: 40S ribosomal protein S6
- PF3D7_1342600: myosin A
- PF3D7_1342900: ap2 domain transcription factor ap2-hs
- PF3D7_1343000: phosphoethanolamine N-methyltransferase
- PF3D7_1343700: kelch protein K13
- PF3D7_1344200: PfHsp70-y
- PF3D7_1347200: nucleoside transporter 1, NT1
- PF3D7_1347500: DNA/RNA-binding protein Alba 4
- PF3D7_1348200: step II splicing factor, putative
- PF3D7_1349200: glutamate--tRNA ligase, putative
- PF3D7_1352500: thioredoxin-related protein, putative
- PF3D7_1352700: intron-binding protein aquarius, putative
- PF3D7_1353700: reactive oxygen species modulator 1, putative
- PF3D7_1353800: proteasome subunit alpha type-4, putative
- PF3D7_1354300: large subunit rRNA methyltransferase, putative
- PF3D7_1355100: DNA replication licensing factor MCM6
- PF3D7_1355300: histone-lysine N-methyltransferase, putative
- PF3D7_1355700: NLI interacting factor-like phosphatase, putative
- PF3D7_1356800: serine/threonine protein kinase ark3, putative
- PF3D7_1356900: protein kinase 5
- PF3D7_1357000: elongation factor 1-alpha
- PF3D7_1357800: T-complex protein 1 subunit delta, tcp-1-delta
- PF3D7_1357900: pyrroline-5-carboxylate reductase, putative
- PF3D7_1358000: patatin-like phospholipase, putative
- PF3D7_1358600: zinc finger protein, putative
- PF3D7_1360800: falcilysin
- PF3D7_1361100: protein transport protein Sec24A
- PF3D7_1362400: calpain
- PF3D7_1364100: 6-cysteine protein p92
- PF3D7_1365700: SNARE associated Golgi protein, putative
- PF3D7_1367700: alanine--tRNA ligase
- PF3D7_1367800: secreted ookinete protein, putative
- PF3D7_1368800: DNA repair endonuclease XPF, putative
- PF3D7_1373300: PIR protein rifin
- PF3D7_1400300: rifin
- PF3D7_1401200: Plasmodium exported protein, unknown function
- PF3D7_1406500: WD repeat-containing protein 65, putative
- PF3D7_1406600: ATP-dependent Clp protease regulatory subunit Clpc, putative
- PF3D7_1407100: rRNA 2'-O-methyltransferase fibrillarin, putative
- PF3D7_1407300: pre-mRNA-splicing factor 38B, putative
- PF3D7_1407800: plasmepsin IV
- PF3D7_1408200: AP2 domain transcription factor AP2-G2
- PF3D7_1409300: DNA damage-inducible protein 1
- PF3D7_1410000: ER membrane protein complex subunit 2, putative
- PF3D7_1410400: rhoptry-associated protein 1
- PF3D7_1410600: eukaryotic translation initiation factor 2 subunit gamma, putative
- PF3D7_1412500: actin II
- PF3D7_1412600: deoxyhypusine synthase
- PF3D7_1412700: AAA family ATPase, putative
- PF3D7_1413400: 30S ribosomal protein S9, putative
- PF3D7_1414300: 60S ribosomal protein L10, putative
- PF3D7_1414800: small nuclear ribonucleoprotein-associated protein B, putative
- PF3D7_1415000: uracil-DNA glycosylase
- PF3D7_1416100: protein SEY1, putative
- PF3D7_1416200: metacaspase-3, putative
- PF3D7_1417200: CCR4-NOT transcription complex subunit not1, putative
- PF3D7_1417500: H/ACA ribonucleoprotein complex subunit 4, putative
- PF3D7_1418100: liver specific protein 1, putative
- PF3D7_1419100: ATP-dependent RNA helicase ddx55
- PF3D7_1420600: pantothenate kinase 1
- PF3D7_1421200: 40S ribosomal protein S25
- PF3D7_1423800: vacuolar protein sorting-associated protein 3, putative
- PF3D7_1424400: 60S ribosomal protein L7-3, putative
- PF3D7_1426000: 60S ribosomal protein L21
- PF3D7_1426100: transcription factor btf3, putative
- PF3D7_1428100: WW domain-binding protein 11, putative
- PF3D7_1428200: major facilitator superfamily domain-containing protein, putative, MFS5
- PF3D7_1428300: proliferation-associated protein 2g4, putative
- PF3D7_1428400: WD and tetratricopeptide repeats protein 1, putative
- PF3D7_1429400: rRNA (adenosine-2'-O-)-methyltransferase, putative
- PF3D7_1429800: coatamer beta subunit, putative
- PF3D7_1429900: ADP-dependent DNA helicase RecQ
- PF3D7_1431700: 60S ribosomal protein L14, putative
- PF3D7_1432100: voltage-dependent anion-selective channel protein, putative
- PF3D7_1432500: RNA methyltransferase, putative
- PF3D7_1434200: calmodulin
- PF3D7_1435300: glutamate synthase [NADH], putative
- PF3D7_1436000: glucose-6-phosphate isomerase
- PF3D7_1436500: GTP-binding protein, putative
- PF3D7_1436600: cGMP-dependent protein kinase
- PF3D7_1437900: HSP40, subfamily A
- PF3D7_1439100: DEAD/DEAH box helicase, putative
- PF3D7_1439500: oocyst rupture protein 2, putative
- PF3D7_1440200: stromal-processing peptidase, putative
- PF3D7_1441400: FACT complex subunit SSRP1, putative
- PF3D7_1441600: acid cluster protein 33 homologue, putative
- PF3D7_1442300: tRNA import protein tRIP
- PF3D7_1442600: sporozoite-specific transmembrane protein S6 TRAP-like protein
- PF3D7_1443900: heat shock protein 90, putative
- PF3D7_1444800: fructose-bisphosphate aldolase
- PF3D7_1445200: ATP-dependent RNA helicase MAK5, putative
- PF3D7_1445900: ATP-dependent RNA helicase ddx17
- PF3D7_1446200: M17 leucyl aminopeptidase
- PF3D7_1446600: centrin-2
- PF3D7_1447900: multidrug resistance protein 2, MDR2
- PF3D7_1448000: U3 small nucleolar RNA-associated protein 12, putative
- PF3D7_1448600: SNARE protein, putative
- PF3D7_1449400: crossover junction endonuclease MUS81, putative
- PF3D7_1450400: E3 ubiquitin-protein ligase znf598, putative
- PF3D7_1451100: elongation factor 2
- PF3D7_1451700: calcineurin subunit B
- PF3D7_1452000: rhoptry neck protein 2
- PF3D7_1452200: aminomethyltransferase, putative
- PF3D7_1454400: aminopeptidase P
- PF3D7_1454500: iron-sulfur cluster assembly protein ISCU
- PF3D7_1456800: V-type H(+)-translocating pyrophosphatase, putative, VP1
- PF3D7_1457700: large ribosomal subunit nuclear export factor, putative
- PF3D7_1460700: 60S ribosomal protein L27
- PF3D7_1460800: snRNA-activating protein complex subunit 3, putative
- PF3D7_1461900: valine--tRNA ligase, putative
- PF3D7_1462800: glyceraldehyde-3-phosphate dehydrogenase
- PF3D7_1464900: ATP-dependent zinc metalloprotease FTSH, putative
- PF3D7_1465800: dynein beta chain, putative
- PF3D7_1467100: DNA-3-methyladenine glycosylase, putative
- PF3D7_1468400: zinc finger protein, putative
- PF3D7_1469300: pre-rRNA-processing protein pno1, putative
- PF3D7_1469600: acetyl-coa carboxylase
- PF3D7_1471200: inorganic anion exchanger, inorganic anion antiporter, SulP
- PF3D7_1471400: diacylglycerol kinase, putative
- PF3D7_1472200: histone deacetylase, putative
- PF3D7_1473700: nucleoporin NUP116/NSP116, putative
- PF3D7_1474500: splicing factor 3A subunit 1, putative
- PF3D7_1474900: trailer hitch homolog, putative
- PF3D7_1479800: rifin
